pyrimidine ribonucleosides degradation

Source: MetaCyc pathway diagram

Identifier: PWY0-1295

Processes:
1. H2O + H+ + cytidine => uridine + ammonium
   catalysed by: YLR245C; Cdd (needs or is activated by Zn2+) (inhibited by pyrimidin-2-one-ribonucleoside, 5-fluoropyrimidin-2-one-ribonucleoside); AT2G19570 (needs or is activated by Zn2+) (inhibited by ammonium, uridine, o-phenanthroline); cytidine deaminase; Cdd
2. phosphate + uridine <=> α-D-ribose-1-phosphate + uracil
   catalysed by: PpnP; uridine phosphorylase 1; Udp (needs or is activated by K+) (inhibited by a benzylacyclouridine, phosphate, uracil, ATP, an acyclonucleoside analogue, α-D-ribose-1-phosphate); uridine phosphorylase; Pdp
